Reaction: (2S)-lactyl-2-diphospho-5'-guanosine:7,8-didemethyl-8-hydroxy-5-deazariboflavin 2-phospho-L-lactate transferase
KEGG reaction R09398

Equation
7,8-Didemethyl-8-hydroxy-5-deazariboflavin + (2S)-Lactyl-2-diphospho-5'-guanosine <=> Coenzyme F420-0 + GMP

Compounds
- GMP (C00144, C10H14N5O8P)
- Coenzyme F420-0 (C19153, C19H22N3O12P)
- 7,8-Didemethyl-8-hydroxy-5-deazariboflavin (C19154, C16H17N3O7)
- (2S)-Lactyl-2-diphospho-5'-guanosine (C19155, C13H19N5O13P2)

Substrate-product pairs
- GMP / (2S)-Lactyl-2-diphospho-5'-guanosine (RC00002)
- Coenzyme F420-0 / 7,8-Didemethyl-8-hydroxy-5-deazariboflavin (RC00017)

Pathways
- Methane metabolism (map00680)
- Metabolic pathways (map01100)
- Microbial metabolism in diverse environments (map01120)
- Biosynthesis of cofactors (map01240)

Modules
- F420 biosynthesis, archaea (M00378)

Enzymes
- 2-phospho-L-lactate transferase (EC 2.7.8.28)

Orthologs
- LPPG:FO 2-phospho-L-lactate transferase (cofD, K11212)

Cross-references
- RHEA: 63447
